Type: protein family
Organism: Homo sapiens

Targets:
1. [this protein family] up-regulates the quantity of beta-D-fructofuranose 1,6-bisphosphate(4-) (small molecule) by chemical modification. PMID 16051738
2. [this protein family] down-regulates the quantity of β-D-fructose 6-phosphate (small molecule) by chemical modification. PMID 16051738

Regulator: PFK
Identifier: SIGNOR-PF79
Members: PFKM, PFKL, PFKP